Commd1 (MGI:MGI:109474)
Organism: Mus musculus
Type: Gene Ontology causal activity model

Annotated activities:
- Commd1 has low-density lipoprotein particle receptor binding [sequence orthology: PMID 26965651]
- Commd1 acts causally upstream of or within positive regulation of protein localization to cell surface [mutant phenotype: PMID 26965651]
- Commd1 acts causally upstream of or within negative regulation of transcription by RNA polymerase II [sequence orthology: PMID 16573520]
- Commd1 acts causally upstream of or within positive regulation of cholesterol import [mutant phenotype: PMID 26965651]
- Commd1 acts causally upstream of or within cholesterol homeostasis [mutant phenotype: PMID 26965651]
- Commd1 acts causally upstream of or within protein destabilization [mutant phenotype: PMID 17371845]
- Commd1 acts causally upstream of or within copper ion homeostasis [sequence orthology: PMID 26965651]
- Commd1 acts causally upstream of or within positive regulation of endocytic recycling [mutant phenotype: PMID 26965651]
- Commd1 acts causally upstream of or within intracellular copper ion homeostasis [sequence orthology: PMID 11809725]
- Commd1 acts causally upstream of or within regulation of plasma lipoprotein particle levels [mutant phenotype: PMID 26965651]
- Commd1 acts causally upstream of or within negative regulation of hypoxia-inducible factor-1alpha signaling pathway [mutant phenotype: PMID 17371845]
- Commd1 acts causally upstream of or within low-density lipoprotein particle clearance [mutant phenotype: PMID 26965651]
- Commd1 has protein binding; input Hif1a [physical interaction: PMID 17371845]
- Commd1 has sodium channel inhibitor activity [sequence orthology: GO_REF:0000008]
Other statements:
- Commd1 (located in endosome) [direct assay: PMID 26965651]